Organism: Homo sapiens

Regulation collected from pathway and interaction resources:
1. hsa-let-7a targets the mRNA of [this gene product] [miRTarBase, miRecords; PMID 20144220]
2. Binding partners, no direction known: TNRC6A [HINT, IntAct; PMID 19167051, 19324964, 19383768, 33961781]; TNRC6C [HINT, IntAct; PMID 19383768, 33961781]

Intercellular roles and location: intracellular

Target: AGO4
Identifier: Q9HCK5
Protein name: Protein argonaute-4